Organism: Saccharomyces cerevisiae S288C
Source: YHTP2008, clusters from affinity purification and mass spectrometry

Subunits:
- NAR1
- YHR122W

Complex: High-throughput cluster 391